A compound

[Properties]
* Formula: C33H46O7
* Exact mass: 554.3244
* Mol weight: 554.71

[Reactions]
* this compound + NADPH + Oxygen <=> 5-Oxoavermectin ''1b'' aglycone + NADP+ + H2O (R06470, EC 1.14.-.-)
* 2-Methylpropanoyl-CoA + 5 Methylmalonyl-CoA + 7 Malonyl-CoA + 9 NADPH + 9 H+ <=> this compound + 12 CO2 + 13 CoA + 6 H2O + 9 NADP+ (R06483)

[Pathways]
* Biosynthesis of 12-, 14- and 16-membered macrolides (map00522)
* Metabolic pathways (map01100)
* Biosynthesis of secondary metabolites (map01110)

[Modules]
* Avermectin biosynthesis, 2-methylbutanoyl-CoA/isobutyryl-CoA => 6,8a-Seco-6,8a-deoxy-5-oxoavermectin 1a/1b aglycone => avermectin A1a/B1a/A1b/B1b (M00777)

[Classification]
* Lipids > PK  Polyketides > PK04 Macrolides and lactone polyketides

The compound described above: 6,8a-Seco-6,8a-deoxy-5-oxoavermectin ''1b'' aglycone
KEGG compound C11961

[Cross-references]
* PubChem: 14122
* ChEBI: 138850
* NIKKAJI: J2.778.598K
